BIX 01294
organism not stated, Comparative Toxicogenomics Database, MeSH C518299

BIX 01294 results in decreased activity of protein:
- EHMT1, EHMT2 (PMID 17289593)

Effects on cell and tissue processes:
- BIX 01294 results in decreased histone H3-K9 dimethylation (PMID 21780790)
